Published model iMP429_fixed: Glycolysis / Gluconeogenesis
Organism: an organism that the file does not name
13 reactions and 17 genes.
The model file names no subsystems; reactions are grouped by the subsystem or pathway that their identifiers have in BiGG, VMH, KEGG or MetaCyc, so a group may be only a fragment of its pathway.

- Glycogen + phosphate → D-Glucose 1-phosphate in the cytosol. glycogen phosphorylase, encoded by stu1012.
- L-Lactate + NAD+ ⇌ H+ + NADH + pyruvate in the cytosol. L lactate dehydrogenase (EC 1.1.1.27), encoded by stu1280.
- CoA + NAD+ + pyruvate → Acetyl-CoA + CO2 + NADH in the cytosol. pyruvate dehydrogenase (EC 1.2.1, 1.2.1.51, 1.2.4.1), encoded by stu1050 and stu1051 and stu1049 and stu1048.
- D-Glycerate 2-phosphate ⇌ H2O + Phosphoenolpyruvate in the cytosol. enolase (EC 4.2.1.11), encoded by stu0635.
- ADP + H+ + Phosphoenolpyruvate → ATP(4-) + pyruvate in the cytosol. pyruvate kinase (EC 2.7.1.40), encoded by stu1196.
- ATP(4-) + D-Glucose → ADP + D-Glucose 6-phosphate + H+ in the cytosol. hexokinase D glucoseATP (EC 2.7.1.1, 2.7.1.2), encoded by stu0728.
- D-Glucose 6-phosphate ⇌ D-Fructose 6-phosphate in the cytosol. glucose 6 phosphate isomerase (EC 5.3.1.9), encoded by stu0194.
- ATP(4-) + D-Fructose 6-phosphate → ADP + D-Fructose 1,6-bisphosphate + H+ in the cytosol. phosphofructokinase (EC 2.7.1.11), encoded by stu1197.
- D-Fructose 1,6-bisphosphate ⇌ Dihydroxyacetone phosphate + Glyceraldehyde 3-phosphate in the cytosol. fructose bisphosphate aldolase (EC 4.1.2.13), encoded by stu1899.
- Dihydroxyacetone phosphate ⇌ Glyceraldehyde 3-phosphate in the cytosol. triose phosphate isomerase (EC 5.3.1.1), encoded by stu0488.
- Glyceraldehyde 3-phosphate + NAD+ + phosphate ⇌ 3-Phospho-D-glyceroyl phosphate + H+ + NADH in the cytosol. glyceraldehyde 3 phosphate dehydrogenase NAD (EC 1.2.1.12, 1.2.1.59), encoded by stu1788.
- 3-Phospho-D-glyceroyl phosphate + ADP ⇌ 3-Phospho-D-glycerate + ATP(4-) in the cytosol. phosphoglycerate kinase (EC 2.7.2.3), encoded by stu1782.
- 3-Phospho-D-glycerate ⇌ D-Glycerate 2-phosphate in the cytosol. phosphoglycerate mutase (EC 5.4.2.1, 5.4.2.11, 5.4.2.12), encoded by stu0697 or stu1204.

Genes: stu0635, stu1899, stu1788, stu1012, stu0728, stu1280, stu1050, stu1051, stu1049, stu1048, stu1197, stu0194, stu1782, stu0697, stu1204, stu1196, stu0488